Biotransformation rule bt0124: 1-unsubstituted Phenanthrenoid -> 1-Phenanthrol derivative (EAWAG-BBD)

Aerobic Likelihood: Unlikely
EAWAG-BBD Reaction(s):
- Phenanthrene + O2 + NADH+ + H+ => 1-Phenanthrol (Oc1cccc2c1ccc1ccccc21) + H2O + NAD+; catalysed by phenanthrene 1,2-monooxygenase (EC 1.14.13.-); reference: Narro ML, Cerniglia CE, Van Baalen C, Gibson DT. Appl Environ Microbiol (1992) 58(4): 1351-9.
Enzymes whose known reactions match this rule in silico (enviLink):  (EC 1.14.13.-).